Fatty acid biosynthesis in Bartonella tribocorum (strain DSM 28219 / CCUG 45778 / CIP 105476 / IBS 506)

Class: Lipid metabolism

Member: Acyl carrier protein, gene acpP (BT_0818), UniProt A9IRV7
  Location: Cytoplasm
  Function: Carrier of the growing fatty acid chain in fatty acid biosynthesis.
  Evidence for the pathway: by sequence model
Member: Beta-ketoacyl-[acyl-carrier-protein] synthase III, gene fabH (BT_1309), UniProt A9IVB4, EC 2.3.1.180
  malonyl-[ACP] + acetyl-CoA + H(+) = 3-oxobutanoyl-[ACP] + CO2 + CoA [RHEA:12080]
  Location: Cytoplasm
  Function: Catalyzes the condensation reaction of fatty acid synthesis by the addition to an acyl acceptor of two carbons from malonyl-ACP. Catalyzes the first condensation reaction which initiates fatty acid synthesis and may therefore play a role in governing the total rate of fatty acid production. Possesses both acetoacetyl-ACP synthase and acetyl transacylase activities. Its substrate specificity determines the biosynthesis of branched-chain and/or straight-chain of fatty acids.
  Evidence for the pathway: by sequence model
